Biomarkers in the Management of Colorectal Liver Metastases
The Role of Biomarkers in the Management of Colorectal Liver Metastases. Daniel Brock Hewitt, et al. Cancers (Basel). 2022 Oct;14(19):4602. PMC9559307, F1

Overview of interlinked cellular signaling pathways involved in the proliferation and progression of colorectal cancer. In pathway A, TP53 normally inhibits activated RAS through lethal (Let) 7a23. However, Let-7a is not able to regulate activated RAS if TP53 is mutated. In pathway B, overactive phosphoinositide 3-kinase (PI3K), an oncogene, inhibits glycogen synthase kinase (GSK) 3β24, leading to β-catenin accumulation. EGF, epidermal growth factor; HER, human epidermal growth factor receptor; RTK, receptor tyrosine kinase; MEK, mitogen-activated protein kinase; ErK, extracellular signal-regulated kinase; Mt, mitochondria; IGF-1, insulin-like growth factor 1; IGF-1R/IR, IGF-1 receptor/insulin receptor; PIP2, phosphatidylinositol 4,5-bisphosphate; PTEN, phosphatase and tensin homologue; PIP3, phosphatidylinositol (3,4,5)-trisphosphate; PDK-1, phosphoinositide-dependent protein kinase 1; mTORC1/2, mammalian target of rapamycin complex 1/2; P70s6k, P70s6 kinase; APC, adenomatous polyposis coli. Used with permission [].

Text mining of the figure suggests these Homo sapiens genes: EGF, BAD, BAX, PTEN, IGF1, PDK1, IGF1R, GSK3B, APC, CTNNB1
